Hesperetin (cpd01176) in ModelSEED biochemistry

formula C16H14O6, charge 0, mass 302.0; SMILES COc1ccc([C@@H]2CC(=O)c3c(O)cc(O)cc3O2)cc1O; InChIKey AIONOLUJZLIMTK-AWEZNQCLSA-N

Synonyms: (-)-(S)-hesperetin; (-)-hesperetin; (2S)-5,7,3'-trihydroxy-4'-methoxyflavanone; (2S)-hesperetin; (2S)-5,7-dihydroxy-2-(3-hydroxy-4-methoxyphenyl)-2,3-dihydro-4H-chromen-4-one; (S)-2,3-dihydro-5,7-dihydroxy-2-(3-hydroxy-4-methoxyphenyl)-4H-1-benzopyran-4-one; 3',5,7-Trihydroxy-4'-methoxyflavanone; 5,7,3'-trihydroxy-4'-methoxyflavanone

KEGG C01709; MetaCyc CPD-7072; ChEBI 28230

Formed in:
- Naringenin => Hesperetin (rxn07816)
- S-Adenosyl-L-methionine + Eriodictyol <=> S-Adenosyl-homocysteine + H+ + Hesperetin (rxn24424)
Consumed in:
- UDP-glucose + Hesperetin => UDP + H+ + Hesperetin 7-O-glucoside (rxn07811, EC 2.4.1.185)
- Hesperetin + Rutinose => H2O + Ciratin (rxn16376, EC 3.2.1.168)
- Hesperetin + UDP-GLUCOSE => UDP + H+ + hesperitin-7-O-beta-D-glucoside (rxn24425, EC 2.4.1.185)
- UDP-glucose + Hesperetin => UDP + H+ + hesperitin-7-O-beta-D-glucoside (rxn37292, EC 2.4.1.185)